STAT3 Axis in Cancer and Cancer Stem Cells: From Oncogenesis to Targeted Therapies
STAT3 Axis in Cancer and Cancer Stem Cells: From Oncogenesis to Targeted Therapies. Deepika Godugu, et al. Biochim Biophys Acta Rev Cancer. 2025 Nov;1880(6). PMC13283684, F7

Targeting the cancer stem cell pathway via STAT3 for cancer therapy

Possible Homo sapiens genes, matched automatically to the figure's text: STAT3, CD24, CD44
